Reaction: indole + L-serine = L-tryptophan + H2O
Mass and charge balanced.
Compounds:
- indole (MNXM735090; chebi:16881), C8H7N, charge 0, SMILES C1=CC2=C(C=C1)NC=C2
- L-serine (MNXM737787; chebi:33384), C3H7NO3, charge 0, SMILES [NH3+][C@@H](CO)C(=O)[O-]
- L-tryptophan (MNXM741553; chebi:57912), C11H12N2O2, charge 0, SMILES [NH3+][C@@H](CC1=CNC2=C1C=CC=C2)C(=O)[O-]
- H2O (WATER; mnx:WATER), H2O, charge 0, SMILES [H]O[H]

The same reaction in each source database:
- BiGG: H2O H2O + L-Tryptophan = Indole + L-Serine
- KEGG: L-Serine + Indole <=> L-Tryptophan + H2O
- MetaCyc: L-serine + indole => L-tryptophan + H2O
- Rhea: indole + L-serine = L-tryptophan + H2O
- SABIO-RK: L-Serine + Indole = H2O + L-Tryptophan
- ModelSEED: L-Serine + indol = H2O + L-Tryptophan
- VMH: L-serine + Indole => Water + L-tryptophan

Names: Tryptophan synthase (indole); L-serine hydro-lyase (adding indole; L-tryptophan-forming), chloroplast; L-serine hydro-lyase (adding indole; L-tryptophan-forming); L-Serine hydro-lyase (adding indoleglycerol-phosphate); L-serine hydro-lyase (adding indole; L-serine hydro-lyase [adding indole, L-tryptophan-forming]; L-tryptophan-forming); R00674; tryptophan synthase (indole); tryptophan synthase (indole-salvaging); tryptophan synthase beta chain; tryptophan synthase beta2; tryptophansynthase-indole; RXN0-2382.d; RXN0-2382; reac_1147; tryptophan synthase
EC numbers: 4.2.1.122 (tryptophan synthase (indole-salvaging)); 4.2.1.20 (tryptophan synthase)
Source identifiers: BiGG TRPS2, BiGG TRPS2h, KEGG R00674, MetaCyc RXN0-2382, Rhea 26434, SABIO-RK 1054, ModelSEED rxn00474, ModelSEED rxn26013, ModelSEED rxn30979, VMH TRPS2
MetaNetX MNXR146597
